Type: protein
Organism: Homo sapiens

Targets:
- [this protein] up-regulates the activity of RNF19B by binding. PMID 16709802
- [this protein] up-regulates the activity of NEDD4 by ubiquitination. PMID 19240029
- [this protein] up-regulates the activity of PRKN by ubiquitination. PMID 19240029

Regulator: UBE2L3
Identifier: P68036
Protein name: Ubiquitin-conjugating enzyme E2 L3